# lrp

Organism: Escherichia coli K-12 MG1655
Source: RegulonDB 14.5
Location: 932595-933089, forward strand
Promoter sequences: the transcription start is the capital letter

Genes in order:
1. lrp (b0889): DNA-binding transcriptional dual regulator Lrp

Transcription units:
- lrp, from promoter lrpp (sigma70), start -267 from lrp, sequence ttgtactaaaaatcgatgttttgctttgacaatcccctggtgttttgcgaaaacattcgaGgaagaaaaaaaacagtattc; activated by ppGpp, GadE; repressed by NsrR, H-NS, Lrp, GcvB, MicF, DsrA. Unrated evidence, PMID 8144448, 31063124.
